Perlapine (JAN/USAN/INN)
KEGG drug D01438
Also called: Hypnodin (TN)

[Properties]
- Formula: C19H21N3
- Exact mass: 291.1735
- Mol weight: 291.39

[Efficacy]
- Sedative-hypnotic

[Cross-references]
- CAS: 1977-11-3
- PubChem: 7848501
- LigandBox: D01438
- NIKKAJI: J3.693E
